MNXR103247: Phosphatidylserine flippase

Reaction: Phosphatidylserine (homo sapiens) (MNXM1108034) [side 1] + H(+) (MNXM1) [side 1] + ADP (MNXM40333) [side 1] + phosphate (MNXM9) [side 1] = Phosphatidylserine (homo sapiens) (MNXM1108034) [side 2] + ATP (MNXM3) [side 1] + H2O (WATER) [side 1]
Mass and charge balanced. Transport between compartments.
Compounds:
- Phosphatidylserine (homo sapiens) (MNXM1108034; biggM:ps_hs), C8H11NO10P*2, charge -1, SMILES [*]C(=O)OCC(COP(=O)([O-])OC[C@H](N)C(=O)O)OC([*])=O
- H(+) (MNXM1; mnx:PROTON), H, charge 1, SMILES [H+]
- ADP (MNXM40333; chebi:456216), C10H12N5O10P2, charge -3, SMILES NC1=NC=NC2=C1N=CN2[C@@H]1O[C@H](COP(=O)([O-])OP(=O)([O-])[O-])[C@@H](O)[C@H]1O
- phosphate (MNXM9; chebi:43474), HO4P, charge -2, SMILES [H]OP(=O)([O-])[O-]
- ATP (MNXM3; chebi:30616), C10H12N5O13P3, charge -4, SMILES NC1=NC=NC2=C1N=CN2[C@@H]1O[C@H](COP(=O)([O-])OP(=O)([O-])OP(=O)([O-])[O-])[C@@H](O)[C@H]1O
- H2O (WATER; mnx:WATER), H2O, charge 0, SMILES [H]O[H]

The same reaction in each source database:
- BiGG PSFLIP (Phosphatidylserine flippase): ADP C10H12N5O10P2 [cytosol] + H+ [cytosol] + Phosphate [cytosol] + Phosphatidylserine (homo sapiens) [cytosol] = ATP C10H12N5O13P3 [cytosol] + H2O H2O [cytosol] + Phosphatidylserine (homo sapiens) [extracellular]
